Relations of Homo sapiens TCEAL3 in Comparative Toxicogenomics Database, through Pathway Commons
This database curates links between chemicals and genes. Its gene-to-gene pairs are inferred by rule, often only because both genes are linked to the same chemical, so the cited papers may not show a direct effect.

TCEAL3 has its expression controlled by NOG [PMID 27188386].
TCEAL3 is affected by 17beta-hydroxy-5alpha-androstan-3-one [PMID 29581250]; 2,3,7,8-tetrachlorodibenzodioxine [PMID 20106945]; 4,4'-sulfonyldiphenol [PMID 34186270]; Arsenic [PMID 21291286]; Bisphenol B [PMID 34186270]; N(alpha)-methyl-L-tryptophan [PMID 31054353]; aflatoxin B1 [PMID 27153756]; benzo[a]pyrene [PMID 27901495, 32234424]; bisphenol A [PMID 29275510, 32156529, 34186270]; crocidolite asbestos [PMID 29523930]; cyclosporin A [PMID 20106945]; dorsomorphin [PMID 27188386]; doxorubicin [PMID 29803840]; hydrogen peroxide [PMID 21179406]; isobutanol [PMID 29432896]; ozone [PMID 28652203]; phenylmercury acetate [PMID 26272509, 27188386]; potassium chromate [PMID 22714537]; potassium dichromate [PMID 23718831]; sulforaphane [PMID 31838189]; temozolomide [PMID 31758290]; valproic acid [PMID 23179753, 27188386].